Caption: The Canonical Wnt signaling pathway. a In the absence of Wnt stimulation, β-catenin levels are kept at a minimum through the action of the destruction complex composed of APC, Axin, GSK3 β, and CKI. In the nucleus, Tcf factors associate with transcriptional repressors, such as Groucho to block target gene activation. b In the presence of Wnt stimulation, the destruction complex is destabilized, and β-catenin accumulates in the nucleus to activate the transcription of the Tcf target genes
Paper: Intestinal stem cells and stem cell-based therapy for intestinal diseases. Mahmoud Shaaban Mohamed, et al. Cytotechnology. 2015 Mar;67(2):177-189. PMC4329309, Fig. 2
Pathway figure: Canonical Wnt signaling pathway
